A KEGG ortholog group

[Functional classification]
* KEGG Orthology (KO) > Brite Hierarchies > Protein families: genetic information processing > Transcription machinery
* Transcription machinery > Eukaryotic type > RNA polymerase III system > Basal transcription factors > TFIIIC, fungi type

Name of this ortholog: transcription factor C subunit 8
KEGG ortholog K15207
Symbol: TFC8

[Genes in model organisms]
* Saccharomyces cerevisiae (budding yeast): TFC8

[References]
* Deprez E et al. A subunit of yeast TFIIIC participates in the recruitment of TATA-binding protein. Mol Cell Biol 19:8042-51 (1999) doi:10.1128/MCB.19.12.8042
